OptFlux repository model iNF518: Cplx Carb
Organism: Lactococcus lactis
2 reactions and 2 genes.

reaction | equation | compartment | EC | gene rule | PMID
UAAGLS1: UDP N acetylmuramoyl L alanyl D glutamate lysine synthetase alpha glutamate | ATP + L_Lysine + UDP N acetylmuramoyl L alanyl D glutamate -> ADP + 2 H + Phosphate + UDP N acetylmuramoyl L alanyl D glutamyl L lysine | cytoplasm | 6.3.2.7 | llmg_1465 or llmg_1989 | -
UDCPDP: undecaprenyl diphosphatase | H2O + Undecaprenyl_diphosphate -> H + Phosphate + Undecaprenyl_phosphate | cytoplasm | - | - | -